MNXR178177: Nitrous-oxide reductase

Reaction: a reduced two electron carrier (MNXM36) + nitrous oxide (MNXM738430) = N2 (MNXM51036) + Acceptor (MNXM8975) + H2O (WATER)
Not balanced or not checked.
Compounds:
- a reduced two electron carrier (MNXM36; metacycM:Donor-H2), H4*, charge 0, SMILES [H][*]([H])([H])[H]
- nitrous oxide (MNXM738430; chebi:17045), N2O, charge 0, SMILES N#[N+][O-]
- N2 (MNXM51036; chebi:17997), N2, charge 0, SMILES N#N
- Acceptor (MNXM8975; keggC:C00028)
- H2O (WATER; mnx:WATER), H2O, charge 0, SMILES [H]O[H]
EC numbers: 1.7.99.6 (Transferred entry: 1.7.2.4)

The same reaction in each source database:
- ModelSEED rxn28033 (Nitrous-oxide reductase; NITROUS-OXIDE-REDUCTASE-RXN.c): H2O + N2 + Acceptor = Nitrous oxide + Donor-H2
